Exosomal miRs in Lung Cancer: A Mathematical Model
Exosomal miRs in Lung Cancer: A Mathematical Model. Xiulan Lai, et al. PLoS One. 2016;11(12):e0167706. PMC5176278, Fig 2

MAPK represents the Ras-Raf-MEK-ERK signaling pathway and AKT represents the PI3K-AKT signaling pathway. (a) MiR-21 blocks TKI; miR-21 and miR-205 block PTEN. (b) MiR-155 blocks Apaf-1+caspase 9. Sharp arrows indicate activation/enhancement and blocked arrows indicate inhibition.

Text mining of the figure suggests these Homo sapiens genes: AKT1, AKT3, MAPK8, MAPK11, MAPK14, AKT2, MAPK1, MAPK3, MAPK13, MAPK9, PTEN, MAPK10, MAPK12
